amycomicin biosynthetic gene cluster from Amycolatopsis sp. AA4 (MIBiG BGC0001504)

Organism: Amycolatopsis sp. AA4 (NCBI taxon 1896961)
Biosynthetic class: PKS
Locus: CP024894.1, positions 4663087-4676820
Annotation: completeness unknown, quality questionable.

Compounds
- amycomicin

Genes, in cluster order
- CU254_21755 (ATY12791.1; 522 aa, - strand): long-chain fatty acid--CoA ligase. predicted role: biosynthetic, additional; domain order AMP-binding
- CU254_21760 (ATY12792.1; 509 aa, - strand): polyketide synthase. predicted role: biosynthetic, additional; domain order PKS_KS(Hybrid-KS)
- CU254_21765 (ATY12793.1; 2119 aa, - strand): type I polyketide synthase. predicted role: biosynthetic; domain order PKS_KS(Modular-KS) - PKS_AT - PKS_DH - PKS_ER - PKS_KR - PKS_PP
- CU254_21770 (ATY16517.1; 91 aa, - strand): acyl carrier protein. predicted role: biosynthetic, additional; domain order PP-binding
- CU254_21775 (ATY16518.1; 185 aa, - strand): hypothetical protein
- CU254_21780 (ATY12794.1; 400 aa, - strand): cytochrome P450. predicted role: biosynthetic, additional; domains p450
- CU254_21785 (ATY12795.1; 403 aa, - strand): cytochrome P450. predicted role: biosynthetic, additional; domains p450
- CU254_21790 (ATY12796.1; 293 aa, - strand): TauD/TfdA family dioxygenase. predicted role: biosynthetic, additional; domain order TauD

References: doi:10.1073/pnas.1807613115